Pathway figure: Signaling pathways and targets of saponins against apoptosis in AD
Paper: Therapeutic Candidates for Alzheimer’s Disease: Saponins. Ruifeng Zhang, et al. Int J Mol Sci. 2023 Jul;24(13). PMC10341681, F6
Possible Homo sapiens genes, matched automatically to the figure's text: TRAF2, BDNF, SOX8, CTNNB1

Caption: The signaling pathways and targets of saponins against apoptosis in AD. (1). AST, regulates targets of PI3K/Akt and MAPK (orERK) signaling pathways; (2). NTR2, regulates targets of miR-27a/SOX8 signaling pathway; (3). PGS and NTR1, regulate targets of MAPK signaling pathways; (4). AS-IV, regulates targets of PPARγ/BDNF signaling pathways; (5). Ginsenoside Rg2, regulates targets of PI3K/Akt signaling pathway; (6). Ginsenoside Rg1, inhibits the activation of p-JNK; (7). AGR, regulates targets of miR-873-5p signaling pathways; (8). Ginsenosides Rd, ginsenoside Rg3, PF11, Cycloastragenol, LSS, and PGSF, can directly regulate apoptosis-related targets such as caspase-3, Bax, and AIF, etc. The above saponins suppress apoptosis in AD through regulating targets of these signaling pathways
